Relations of Saccharomyces cerevisiae phosphatidylglycerol in KEGG, through Pathway Commons
The pairs below are inferred automatically from reactions and complexes. Any citations are for those, not for the pair itself.

phosphatidylglycerol is produced from 1-acyl-sn-glycero-3-phosphoglycerol [PMID 20025994]; acyl-CoA [PMID 20025994].